Stambpl1: innate immunity interactions
Curated in InnateDB. Organism: Mus musculus.

- Stambpl1 interacts with Irf8 (physical association; Stambpl1 dna). chromatin immunoprecipitation array, macrophage, ascites, PMID 21731497